TRNA modification: steps and enzymes across species

Class: tRNA modification. Curated in 312 organisms.

Members:
- tRNA-cytidine(32) 2-sulfurtransferase (EC 2.8.1.-), 286 proteins: cytidine(32) in tRNA + S-sulfanyl-L-cysteinyl-[cysteine desulfurase] + AH2 + ATP = 2-thiocytidine(32) in tRNA + L-cysteinyl-[cysteine desulfurase] + A + AMP + diphosphate + H(+)
- Sulfur carrier protein TusA, 59 proteins
- tRNA-cytidine(32) 2-sulfurtransferase 1 (EC 2.8.1.-), 8 proteins: cytidine(32) in tRNA + S-sulfanyl-L-cysteinyl-[cysteine desulfurase] + AH2 + ATP = 2-thiocytidine(32) in tRNA + L-cysteinyl-[cysteine desulfurase] + A + AMP + diphosphate + H(+)
- tRNA-cytidine(32) 2-sulfurtransferase 2 (EC 2.8.1.-), 8 proteins: cytidine(32) in tRNA + S-sulfanyl-L-cysteinyl-[cysteine desulfurase] + AH2 + ATP = 2-thiocytidine(32) in tRNA + L-cysteinyl-[cysteine desulfurase] + A + AMP + diphosphate + H(+)
- tRNA uridine(34) acetyltransferase (EC 2.3.1.311), 3 proteins: uridine(34) in tRNA + acetyl-CoA + S-adenosyl-L-methionine + H2O = 5-(carboxymethyl)uridine(34) in tRNA + 5'-deoxyadenosine + L-methionine + CoA + 2 H(+)
- tRNA-5-methyluridine(54) 2-sulfurtransferase (EC 2.8.1.-), 3 proteins: 5-methyluridine(54) in tRNA + hydrogen sulfide + ATP = 5-methyl-2-thiouridine(54) in tRNA + AMP + diphosphate
- tRNA (mnm(5)s(2)U34)-methyltransferase, chloroplastic (EC 2.1.1.61), 2 proteins: 5-aminomethyl-2-thiouridine(34) in tRNA + S-adenosyl-L-methionine = 5-methylaminomethyl-2-thiouridine(34) in tRNA + S-adenosyl-L-homocysteine + H(+)
- tRNA (mnm(5)s(2)U34)-methyltransferase (EC 2.1.1.61), 2 proteins: 5-aminomethyl-2-thiouridine(34) in tRNA + S-adenosyl-L-methionine = 5-methylaminomethyl-2-thiouridine(34) in tRNA + S-adenosyl-L-homocysteine + H(+)
- tRNA-5-methyluridine(54) 2-sulfurtransferase (EC 2.8.1.15), 1 protein: [TtuB sulfur-carrier protein]-C-terminal-Gly-aminoethanethioate + 5-methyluridine(54) in tRNA + ATP + H2O = [TtuB sulfur-carrier protein]-C-terminal Gly-Gly + 5-methyl-2-thiouridine(54) in tRNA + AMP + diphosphate + H(+)
- Sulfur carrier protein TtuB, 1 protein
- Sulfur carrier protein adenylyltransferase (EC 2.7.7.80, 2.7.7.73, 2.7.7.-), 1 protein: [molybdopterin-synthase sulfur-carrier protein]-C-terminal Gly-Gly + ATP + H(+) = [molybdopterin-synthase sulfur-carrier protein]-C-terminal Gly-Gly-AMP + diphosphate; [ThiS sulfur-carrier protein]-C-terminal Gly-Gly + ATP + H(+) = [ThiS sulfur-carrier protein]-C-terminal Gly-Gly-AMP + diphosphate; [TtuB sulfur-carrier protein]-C-terminal Gly-Gly + ATP + H(+) = [TtuB sulfur-carrier protein]-C-terminal Gly-Gly-AMP + diphosphate
- Sulfur carrier protein TtuD, 1 protein
